A compound

Properties:
- Formula: C20H30O4
- Exact mass: 334.2144
- Mol weight: 334.45

Reactions:
- this compound + H2O <=> Lipoxin A4 (R07031, EC 3.3.2.-)
- this compound + H2O <=> Lipoxin B4 (R07032, EC 3.3.2.-)

Pathways:
- Arachidonic acid metabolism (map00590)
- Metabolic pathways (map01100)

Classification:
- Lipids > FA  Fatty acyls > FA03 Eicosanoids > FA0306 Hydroxy/hydroperoxyeicosatetraenoic acids

The compound described above: 5,6-Epoxytetraene
KEGG compound C14815
Also called: (7E,9E,11Z,13E)-(5S,6S,15S)-5,6-Epoxy-15-hydroxyeicosa-7,9,11,13-tetraenoic acid; (7E,9E,11Z,13E)-(5S,6S,15S)-5,6-Epoxy-15-hydroxyicosa-7,9,11,13-tetraenoic acid

Cross-references:
- PubChem: 17395813
- ChEBI: 64095
- LIPIDMAPS: LMFA03060075
- J-GLOBAL: J2.789.455K
